MNXR203590: reaction in the MetaNetX namespace

Reaction: 5-bromo-L-tryptophan (MNXM1369749) + H2O (WATER) = 5-bromoindole (MNXM1412156) + pyruvate (MNXM23) + NH4(+) (MNXM729302)
Mass and charge balanced.

The same reaction in each source database:
- Rhea 82523: 5-bromo-L-tryptophan + H2O = 5-bromoindole + pyruvate + NH4(+)
